Cofactor and Prosthetic Group Biosynthesis in Escherichia coli BL21(DE3) (part 1 of 2)
Subsystem of iEC1356_Bl21DE3, a genome-scale metabolic model of Escherichia coli BL21(DE3). It holds 224 reactions and 178 genes.
The model file names no subsystems; reactions are grouped by the subsystem or pathway that their identifiers have in BiGG, VMH, KEGG or MetaCyc, so a group may be only a fragment of its pathway.

reaction | equation | compartment | EC | gene rule | PMID
ACPS1: Acyl-carrier protein synthase | Apoprotein + Coenzyme A → Acyl carrier protein + H+ + Adenosine 3',5'-bisphosphate | cytosol | 2.7.8.7 | ECD_RS17345 or acpS | -
ADCS: 4-amino-4-deoxychorismate synthase | Chorismate + L-Glutamine → 4-amino-4-deoxychorismate + L-Glutamate | cytosol | 2.6.1.85 | ECD_RS16760 and pabB | -
ADCL: 4-aminobenzoate synthase | 4-amino-4-deoxychorismate → 4-Aminobenzoate + H+ + Pyruvate | cytosol | 4.1.3.38 | ECD_RS05820 | -
DHPS2: Dihydropteroate synthase | 4-Aminobenzoate + 6-hydroxymethyl-dihydropterin pyrophosphate → Dihydropteroate + Diphosphate | cytosol | 2.5.1.15 | ECD_RS15845 | -
DHFS: Dihydrofolate synthase | ATP + Dihydropteroate + L-Glutamate → ADP + 7,8-Dihydrofolate + H+ + Phosphate | cytosol | 6.3.2.12, 6.3.2.17 | ECD_RS11615 | -
DHFR: Dihydrofolate reductase | 7,8-Dihydrofolate + H+ + Nicotinamide adenine dinucleotide phosphate - reduced ⇌ Nicotinamide adenine dinucleotide phosphate + 5,6,7,8-Tetrahydrofolate | cytosol | 1.5.1.3 | ECD_RS08270 or folA | -
DXPS: 1-deoxy-D-xylulose 5-phosphate synthase | Glyceraldehyde 3-phosphate + H+ + Pyruvate → CO2 + 1-deoxy-D-xylulose 5-phosphate | cytosol | 2.2.1.7 | ECD_RS01930 | -
DXPRIi: 1-deoxy-D-xylulose reductoisomerase | 1-deoxy-D-xylulose 5-phosphate + H+ + Nicotinamide adenine dinucleotide phosphate - reduced → 2-C-methyl-D-erythritol 4-phosphate + Nicotinamide adenine dinucleotide phosphate | cytosol | 1.1.1.267 | ECD_RS00890 | -
MEPCT: 2-C-methyl-D-erythritol 4-phosphate cytidylyltransferase | 2-C-methyl-D-erythritol 4-phosphate + CTP + H+ → 4-(cytidine 5'-diphospho)-2-C-methyl-D-erythritol + Diphosphate | cytosol | 2.7.7.60 | ECD_RS13555 | -
CDPMEK: 4-(cytidine 5'-diphospho)-2-C-methyl-D-erythritol kinase | 4-(cytidine 5'-diphospho)-2-C-methyl-D-erythritol + ATP → 2-phospho-4-(cytidine 5'-diphospho)-2-C-methyl-D-erythritol + ADP + H+ | cytosol | 2.7.1.148 | ECD_RS06315 | -
MECDPS: 2-C-methyl-D-erythritol 2,4-cyclodiphosphate synthase | 2-phospho-4-(cytidine 5'-diphospho)-2-C-methyl-D-erythritol → 2-C-methyl-D-erythritol 2,4-cyclodiphosphate + CMP | cytosol | 4.6.1.12 | ECD_RS13550 | -
MECDPDH5: 2C-methyl-D-erythritol 2,4 cyclodiphosphate dehydratase | 2-C-methyl-D-erythritol 2,4-cyclodiphosphate + 2 Flavodoxin reduced + H+ → 2 Flavodoxin semi oxidized + 1-hydroxy-2-methyl-2-(E)-butenyl 4-diphosphate + H2O | cytosol | - | (ECD_RS14260 and ECD_RS12510) or (ECD_RS03290 and ECD_RS12510) | -
DMPPS: 1-hydroxy-2-methyl-2-(E)-butenyl 4-diphosphate reductase (dmpp) | 1-hydroxy-2-methyl-2-(E)-butenyl 4-diphosphate + H+ + Nicotinamide adenine dinucleotide - reduced → Dimethylallyl diphosphate + H2O + Nicotinamide adenine dinucleotide | cytosol | 1.17.1.2 | ECD_RS00160 | -
DMATT: Dimethylallyltranstransferase | Dimethylallyl diphosphate + Isopentenyl diphosphate → Geranyl diphosphate + Diphosphate | cytosol | 2.5.1.1 | ECD_RS01935 | -
GRTT: Geranyltranstransferase | Geranyl diphosphate + Isopentenyl diphosphate → Farnesyl diphosphate + Diphosphate | cytosol | 2.5.1.10 | ECD_RS01935 | -
HEMEOS: Heme O synthase | Farnesyl diphosphate + H2O + Protoheme → Heme O + Diphosphate | cytosol | 2.5.1.- | ECD_RS01985 | -
OCTDPS: Octaprenyl pyrophosphate synthase | Farnesyl diphosphate + 5 Isopentenyl diphosphate → All-trans-Octaprenyl diphosphate + 5 Diphosphate | cytosol | 2.5.1.90 | ECD_RS15895 | -
DHNAOT4: 1,4-dihydroxy-2-naphthoate octaprenyltransferase | 1,4-Dihydroxy-2-naphthoate + H+ + All-trans-Octaprenyl diphosphate → 2-Demethylmenaquinol 8 + CO2 + Diphosphate | cytosol | 2.5.1.74 | ECD_RS20000 | -
AMMQLT8: S-adenosylmethione:2-demthylmenaquinole methyltransferase (menaquinone 8) | 2-Demethylmenaquinol 8 + S-Adenosyl-L-methionine → S-Adenosyl-L-homocysteine + H+ + Menaquinol 8 | cytosol | 2.1.1.163 | ECD_RS19490 | -
HBZOPT: Hydroxybenzoate octaprenyltransferase | 4-Hydroxybenzoate + All-trans-Octaprenyl diphosphate → 3-Octaprenyl-4-hydroxybenzoate + Diphosphate | cytosol | 2.5.1.39 | ECD_RS20590 | -
OPHBDC: Octaprenyl-hydroxybenzoate decarboxylase | 3-Octaprenyl-4-hydroxybenzoate + H+ → 2-Octaprenylphenol + CO2 | cytosol | 4.1.1.98 | ECD_RS19530 and ECD_RS11595 | -
OPHHX3: 2-Octaprenylphenol hydroxylase (anaerobic) | 2-Octaprenylphenol + 2 ATP + 3 H2O + Nicotinamide adenine dinucleotide → 2-Octaprenyl-6-hydroxyphenol + 2 ADP + 3 H+ + Nicotinamide adenine dinucleotide - reduced + 2 Phosphate | cytosol | - | - | -
OHPHM: 2-octaprenyl-6-hydroxyphenol methylase | 2-Octaprenyl-6-hydroxyphenol + S-Adenosyl-L-methionine → 2-Octaprenyl-6-methoxyphenol + S-Adenosyl-L-homocysteine + H+ | cytosol | 2.1.1.222 | ECD_RS11195 | -
OMPHHX3: 2-octaprenyl-6-methoxyphenol hydroxylase (anaerobic) | 2-Octaprenyl-6-methoxyphenol + 2 ATP + 3 H2O + Nicotinamide adenine dinucleotide → 2-Octaprenyl-6-methoxy-1,4-benzoquinol + 2 ADP + 3 H+ + Nicotinamide adenine dinucleotide - reduced + 2 Phosphate | cytosol | - | - | -
OMBZLM: 2-Octaprenyl-6-methoxy-benzoquinol methylase | 2-Octaprenyl-6-methoxy-1,4-benzoquinol + S-Adenosyl-L-methionine → 2-Octaprenyl-3-methyl-6-methoxy- 1,4-benzoquinol + S-Adenosyl-L-homocysteine + H+ | cytosol | 2.1.1.201 | ECD_RS19490 | -
OMMBLHX3: 2-Octaprenyl-3-methyl-6-methoxy-1,4-benzoquinol hydroxylase (anaerobic) | 2-Octaprenyl-3-methyl-6-methoxy- 1,4-benzoquinol + 2 ATP + 3 H2O + Nicotinamide adenine dinucleotide → 2-Octaprenyl-3-methyl-5-hydroxy-6-methoxy-1,4-benzoquinol + 2 ADP + 3 H+ + Nicotinamide adenine dinucleotide - reduced + 2 Phosphate | cytosol | - | - | -
DMQMT: 3-Dimethylubiquinonol 3-methyltransferase | 2-Octaprenyl-3-methyl-5-hydroxy-6-methoxy-1,4-benzoquinol + S-Adenosyl-L-methionine → S-Adenosyl-L-homocysteine + H+ + Ubiquinol-8 | cytosol | 2.1.1.64 | ECD_RS11195 | -
OMMBLHX: 2-Octaprenyl-3-methyl-6-methoxy-1,4-benzoquinol hydroxylase | 2-Octaprenyl-3-methyl-6-methoxy- 1,4-benzoquinol + 0.5 O2 → 2-Octaprenyl-3-methyl-5-hydroxy-6-methoxy-1,4-benzoquinol | cytosol | - | ubiF | -
OMPHHX: 2-octaprenyl-6-methoxyphenol hydroxylase | 2-Octaprenyl-6-methoxyphenol + 0.5 O2 → 2-Octaprenyl-6-methoxy-1,4-benzoquinol | cytosol | - | ECD_RS14320 | -
OPHHX: 2-Octaprenylphenol hydroxylase | 2-Octaprenylphenol + 0.5 O2 → 2-Octaprenyl-6-hydroxyphenol | cytosol | - | ubiB | -
UDCPDPS: Undecaprenyl diphosphate synthase | Farnesyl diphosphate + 8 Isopentenyl diphosphate → 8 Diphosphate + Undecaprenyl diphosphate | cytosol | 2.5.1.31 | ECD_RS00895 | -
IPDDI: Isopentenyl-diphosphate D-isomerase | Isopentenyl diphosphate ⇌ Dimethylallyl diphosphate | cytosol | 5.3.3.2 | ECD_RS14230 | -
IPDPS: 1-hydroxy-2-methyl-2-(E)-butenyl 4-diphosphate reductase (ipdp) | 1-hydroxy-2-methyl-2-(E)-butenyl 4-diphosphate + H+ + Nicotinamide adenine dinucleotide - reduced → H2O + Isopentenyl diphosphate + Nicotinamide adenine dinucleotide | cytosol | 1.17.1.2 | ECD_RS00160 | -
MECDPDH2: 2C-methyl-D-erythritol 2,4 cyclodiphosphate dehydratase | 2-C-methyl-D-erythritol 2,4-cyclodiphosphate + Nicotinamide adenine dinucleotide - reduced → 1-hydroxy-2-methyl-2-(E)-butenyl 4-diphosphate + H2O + Nicotinamide adenine dinucleotide | cytosol | - | ECD_RS12510 | -
PDX5PS: Pyridoxine 5'-phosphate synthase | 1-deoxy-D-xylulose 5-phosphate + Nicotinamide adenine dinucleotide + O-Phospho-4-hydroxy-L-threonine → CO2 + 2 H2O + H+ + Nicotinamide adenine dinucleotide - reduced + Pyridoxine 5'-phosphate + Phosphate | cytosol | - | ECD_RS00290 and ECD_RS12785 | -
PDX5PO2: Pyridoxine 5'-phosphate oxidase (anaerboic | Nicotinamide adenine dinucleotide + Pyridoxine 5'-phosphate → H+ + Nicotinamide adenine dinucleotide - reduced + Pyridoxal 5'-phosphate | cytosol | - | - | -
ALATA_D2: D-alanine transaminase | D-Alanine + Pyridoxal 5'-phosphate → Pyridoxamine 5'-phosphate + Pyruvate | cytosol | - | ECD_RS12700 or ECD_RS04650 | -
HYPOE: Hypothetical enyme | H2O + Pyridoxamine 5'-phosphate → Phosphate + Pyridoxamine | cytosol | 3.1.3.74 | - | -
PYDAMK: Pyridoxamine kinase | ATP + Pyridoxamine → ADP + H+ + Pyridoxamine 5'-phosphate | cytosol | 2.7.1.35 | pdxK | -
PYAM5PO: Pyridoxamine 5'-phosphate oxidase | H2O + O2 + Pyridoxamine 5'-phosphate → Hydrogen peroxide + Ammonium + Pyridoxal 5'-phosphate | cytosol | 1.4.3.5 | ECD_RS08440 | -
ALATA_L2: Alanine transaminase | L-Alanine + Pyridoxal 5'-phosphate → Pyridoxamine 5'-phosphate + Pyruvate | cytosol | - | ECD_RS04650 or ECD_RS12700 | -
PYDXPP: Pyridoxal 5-phosphate phosphatase | H2O + Pyridoxal 5'-phosphate → Phosphate + Pyridoxal | cytosol | 3.1.3.74 | ECD_RS02085 or ECD_RS19380 or Deleted | -
PYDXK: Pyridoxal kinase | ATP + Pyridoxal → ADP + H+ + Pyridoxal 5'-phosphate | cytosol | 2.7.1.35 | ECD_RS08430 or pdxK | -
PDX5POi: Pyridoxine 5'-phosphate oxidase | O2 + Pyridoxine 5'-phosphate → Hydrogen peroxide + Pyridoxal 5'-phosphate | cytosol | 1.4.3.5 | ECD_RS08440 | -
THZPSN3: Thiazole phosphate synthesis | ATP + Dehydroglycine + 1-deoxy-D-xylulose 5-phosphate + H+ + IscS with bound sulfur + Nicotinamide adenine dinucleotide phosphate - reduced → 4-Methyl-5-(2-phosphoethyl)-thiazole + AMP + CO2 + 2 H2O + IscS sulfur acceptor protein + Nicotinamide adenine dinucleotide phosphate + Diphosphate | cytosol | - | ECD_RS12595 and ECD_RS20325 and ECD_RS20310 and ECD_RS01945 and ECD_RS20320 | -
TMPPP: Thiamine-phosphate diphosphorylase | 2-Methyl-4-amino-5-hydroxymethylpyrimidine diphosphate + 4-Methyl-5-(2-phosphoethyl)-thiazole + H+ → Diphosphate + Thiamin monophosphate | cytosol | 2.5.1.3 | ECD_RS20330 | -
TMPK: Thiamine-phosphate kinase | ATP + Thiamin monophosphate → ADP + Thiamine diphosphate | cytosol | 2.7.4.16 | ECD_RS01915 | -
TDP: Thiamin pyrophosphatase | H2O + Thiamine diphosphate → H+ + Phosphate + Thiamin monophosphate | cytosol | 3.6.1.-, 3.6.1.15 | ECD_RS06025 | -
ThDPAT: ThDP adenylyl transferase | ADP + H+ + Thiamine diphosphate → Adenosine thiamine triphosphate + Phosphate | cytosol | 2.7.7 | - | -
OXGDC2: 2-oxoglutarate decarboxylase | 2-Oxoglutarate + H+ + Thiamine diphosphate → CO2 + Succinate semialdehyde-thiamin diphosphate anion | cytosol | 4.1.1.71 | ECD_RS11365 | -
SHCHCS2: 2-succinyl-6-hydroxy-2,4-cyclohexadiene 1-carboxylate synthase | Isochorismate + Succinate semialdehyde-thiamin diphosphate anion → 2-Succinyl-6-hydroxy-2,4-cyclohexadiene-1-carboxylate + Pyruvate + Thiamine diphosphate | cytosol | - | ECD_RS11365 | -
SUCBZS: O-succinylbenzoate-CoA synthase | 2-Succinyl-6-hydroxy-2,4-cyclohexadiene-1-carboxylate → H2O + O-Succinylbenzoate | cytosol | 4.2.1.113 | ECD_RS11350 | -
SUCBZL: O-succinylbenzoate-CoA ligase | ATP + Coenzyme A + O-Succinylbenzoate → AMP + Diphosphate + O-Succinylbenzoyl-CoA | cytosol | 6.2.1.26 | ECD_RS11345 | -
DHNCOAS: 1,4-dihydroxy-2-napthoyl-CoA synthase | H+ + O-Succinylbenzoyl-CoA → 1,4-dihydroxy-2-napthoyl-CoA + H2O | cytosol | - | ECD_RS11355 | -
DHNCOAT: 1,4-dihydroxy-2-napthoyl-CoA thioesterase | 1,4-dihydroxy-2-napthoyl-CoA + H2O → Coenzyme A + 1,4-Dihydroxy-2-naphthoate + H+ | cytosol | - | ECD_RS03585 | -
NPHS: Naphthoate synthase | O-Succinylbenzoyl-CoA → Coenzyme A + 1,4-Dihydroxy-2-naphthoate | cytosol | 4.1.3.36 | ECD_RS11355 | -
ICYSDS: ISC Cysteine desulfuration | L-Cysteine + IscS sulfur acceptor protein → L-Alanine + IscS with bound sulfur | cytosol | - | ECD_RS12595 | -
AOXSr2: 8-amino-7-oxononanoate synthase | L-Alanine + Pimeloyl-[acyl-carrier protein] → 8-Amino-7-oxononanoate + Acyl carrier protein + CO2 | cytosol | 2.3.1.47 | ECD_RS04010 | -
AMAOTr: Adenosylmethionine-8-amino-7-oxononanoate transaminase | 8-Amino-7-oxononanoate + S-Adenosyl-L-methionine ⇌ S-Adenosyl-4-methylthio-2-oxobutanoate + 7,8-Diaminononanoate | cytosol | 2.6.1.62 | ECD_RS04000 | -
DBTS: Dethiobiotin synthase | ATP + CO2 + 7,8-Diaminononanoate → ADP + Dethiobiotin + 3 H+ + Phosphate | cytosol | 6.3.3.3 | ECD_RS04020 | -
BTS5: Biotin synthase | [2Fe-2S] iron-sulfur cluster + S-Adenosyl-L-methionine + Dethiobiotin → [2Fe-1S] desulfurated iron-sulfur cluster + Biotin + 5'-Deoxyadenosine + H+ + L-Methionine | cytosol | - | ECD_RS04005 | -
I2FE2SR: ISC [2Fe-2S] regeneration | [2Fe-1S] desulfurated iron-sulfur cluster + IscS with bound sulfur + IscU scaffold protein → 4 H+ + IscS sulfur acceptor protein + IscU with bound [2Fe-2S] cluster | cytosol | - | ECD_RS12595 and ECD_RS12590 | -
I2FE2ST: ISC [2Fe-2S] Transfer | 4 H+ + IscU with bound [2Fe-2S] cluster → [2Fe-2S] iron-sulfur cluster + IscU scaffold protein | cytosol | - | ECD_RS12585 and ECD_RS12590 | -
I2FE2SS: ISC [2Fe-2S] Synthesis | Flavin adenine dinucleotide reduced + 2 Fe2+ + 2 IscS with bound sulfur + IscU scaffold protein → Flavin adenine dinucleotide oxidized + 6 H+ + 2 IscS sulfur acceptor protein + IscU with bound [2Fe-2S] cluster | cytosol | - | ECD_RS19265 and ECD_RS12595 and ECD_RS12590 | -
I2FE2SS2: ISC [2Fe-2S] Synthesis II | Flavin adenine dinucleotide reduced + 2 Fe2+ + 2 IscS with bound sulfur + IscU with bound [2Fe-2S] cluster → Flavin adenine dinucleotide oxidized + 6 H+ + 2 IscS sulfur acceptor protein + IscU with two bound [2Fe-2S] clusters | cytosol | - | ECD_RS19265 and ECD_RS12595 and ECD_RS12590 | -
I4FE4SR: ISC [4Fe-4S] Reduction | Flavin adenine dinucleotide reduced + 2 H+ + IscU with two bound [2Fe-2S] clusters → Flavin adenine dinucleotide oxidized + IscU with bound [4Fe-4S] cluster | cytosol | - | ECD_RS12590 | -
I4FE4ST: ISC [4Fe-4S] Transfer | 4 H+ + IscU with bound [4Fe-4S] cluster → [4Fe-4S] iron-sulfur cluster + IscU scaffold protein | cytosol | - | ECD_RS12585 and ECD_RS12590 | -
FESD1s: Iron-sulfur cluster damage (peroxide, spontaneous) | 2 [4Fe-4S] iron-sulfur cluster + Hydrogen peroxide + 2 H+ → 2 [3Fe-4S] damaged iron-sulfur cluster + 2 Iron (Fe3+) + 2 H2O | cytosol | - | none (spontaneous) | -
FESR: Iron-sulfur cluster repair | [3Fe-4S] damaged iron-sulfur cluster + Fe2+ → [4Fe-4S] iron-sulfur cluster | cytosol | - | ECD_RS21495 | -
FESD2s: Iron-sulfur cluster damage (nitrous oxide, spontaneous) | 2 [4Fe-4S] iron-sulfur cluster + 2 H+ + 2 Nitric oxide → 2 [3Fe-4S] damaged iron-sulfur cluster + 2 Iron (Fe3+) + H2O + Nitrous oxide | cytosol | - | none (spontaneous) | -
FE3Ri: Fe(III) reduction | Flavin adenine dinucleotide reduced + 2 Iron (Fe3+) → Flavin adenine dinucleotide oxidized + 2 Fe2+ + 2 H+ | cytosol | - | ECD_RS19535 | -
FCLT: Ferrochelatase | Fe2+ + Protoporphyrin → 2 H+ + Protoheme | cytosol | 4.99.1.1 | ECD_RS02230 | -
S2FE2SS: SUF [2Fe-2S] Synthesis | ATP + Flavin adenine dinucleotide reduced + 2 Fe2+ + H2O + SufBCD scaffold complex + 2 SufSE with bound sulfur → ADP + Flavin adenine dinucleotide oxidized + 7 H+ + Phosphate + SufBCD with bound [2Fe-2S] cluster + 2 SufSE sulfur acceptor complex | cytosol | - | ECD_RS19265 and SufB and ECD_RS08665 and ECD_RS08660 and ECD_RS08650 and ECD_RS08655 | -
S2FE2SS2: SUF [2Fe-2S] Synthesis II | ATP + Flavin adenine dinucleotide reduced + 2 Fe2+ + H2O + SufBCD with bound [2Fe-2S] cluster + 2 SufSE with bound sulfur → ADP + Flavin adenine dinucleotide oxidized + 7 H+ + Phosphate + SufBCD with two bound [2Fe-2S] clusters + 2 SufSE sulfur acceptor complex | cytosol | - | ECD_RS19265 and SufB and ECD_RS08665 and ECD_RS08660 and ECD_RS08650 and ECD_RS08655 | -
S4FE4SR: SUF [4Fe-4S] Reduction | Flavin adenine dinucleotide reduced + 2 H+ + SufBCD with two bound [2Fe-2S] clusters → Flavin adenine dinucleotide oxidized + SufBCD with bound [4Fe-4S] cluster | cytosol | - | SufB and ECD_RS08665 and ECD_RS08660 | -
SCYSDS: SUF Cysteine desulfuration | L-Cysteine + SufSE sulfur acceptor complex → L-Alanine + SufSE with bound sulfur | cytosol | - | ECD_RS08650 and ECD_RS08655 | -
AOXSr: 8-amino-7-oxononanoate synthase | L-Alanine + H+ + Pimeloyl-CoA ⇌ 8-Amino-7-oxononanoate + CO2 + Coenzyme A | cytosol | 2.3.1.47 | ECD_RS04010 | -
S2FE2SR: SUF [2Fe-2S] regeneration | [2Fe-1S] desulfurated iron-sulfur cluster + ATP + H2O + SufBCD scaffold complex + SufSE with bound sulfur → ADP + 5 H+ + Phosphate + SufBCD with bound [2Fe-2S] cluster + SufSE sulfur acceptor complex | cytosol | - | SufB and ECD_RS08665 and ECD_RS08660 and ECD_RS08650 and ECD_RS08655 | -
SHCHF: Sirohydrochlorin ferrochelatase | Fe2+ + Sirohydrochlorin → 3 H+ + Siroheme | cytosol | 4.99.1.4 | ECD_RS16800 | -
LIPOS: Lipoate synthase | [4Fe-4S] iron-sulfur cluster + 2 S-Adenosyl-L-methionine + H+ + Nicotinamide adenine dinucleotide + Octanoate (protein bound) → [2Fe-2S] iron-sulfur cluster + 2 5'-Deoxyadenosine + 2 Fe2+ + Lipoate (protein bound) + 2 L-Methionine + Nicotinamide adenine dinucleotide - reduced | cytosol | - | ECD_RS03015 | -
5DOAN: 5'-deoxyadenosine nuclosidase | 5'-Deoxyadenosine + H2O → 5'-deoxyribose + Adenine | cytosol | - | ECD_RS00825 | -
BTS4: Biotin synthase | S-Adenosyl-L-methionine + Dethiobiotin + Sulfur → Biotin + 5'-Deoxyadenosine + H+ + L-Methionine | cytosol | 2.8.1.6 | ECD_RS04005 | -
MOADSUx: MoaD sulfuration (nadh, assumed) | IscS with bound sulfur + MoaD Protein with bound AMP + Nicotinamide adenine dinucleotide - reduced → AMP + IscS sulfur acceptor protein + MoaD Protein with thiocarboxylate + Nicotinamide adenine dinucleotide | cytosol | - | ECD_RS12595 and moaD | -
MPTS: Molybdopterin synthase | Cyclic pyranopterin monophosphate + Copper + 2 MoaD Protein with thiocarboxylate → 5 H+ + 2 MoaD Protein with carboxylate + Molybdopterin | cytosol | - | moaD and moaE | -
MPTSS: Molybdopterin synthase sulfurylase | ATP + H+ + MoaD Protein with carboxylate → MoaD Protein with bound AMP + Diphosphate | cytosol | - | ECD_RS04270 | -
MPTAT: Molybdopterin adenylyltransferase | ATP + H+ + Molybdopterin → Adenylated molybdopterin + Diphosphate | cytosol | 2.7.7.75 | ECD_RS00050 | -
BMOCOS: Bis-molybdenum cofactor synthase | Molybdenum cofactor + Adenylated molybdopterin → AMP + Bis-molybdenum cofactor + Copper | cytosol | - | ECD_RS04275 | -
BMOGDS1: Bis-molybdopterin guanine dinucleotide synthase (single GDP) | Bis-molybdenum cofactor + GTP + H+ → Bis-molybdopterin mono-guanine dinucleotide + Diphosphate | cytosol | - | mobA or (mobA and ECD_RS19595) | -
BMOGDS2: Bis-molybdopterin guanine dinucleotide synthase | Bis-molybdopterin mono-guanine dinucleotide + GTP + H+ → Bis-molybdopterin guanine dinucleotide + Diphosphate | cytosol | - | mobA or (mobA and ECD_RS19595) | -
BWCOS: Tungsten bispterin cofactor synthase | Adenylated molybdopterin + Tungsten binding cofactor → AMP + Tungsten bispterin cofactor + Copper | cytosol | - | ECD_RS04275 | -
BWCOGDS1: Tungsten bispterin guanine dinucleotide synthase (single GDP) | Tungsten bispterin cofactor + GTP + H+ → Tungsten bispterin cofactor mono-guanine dinucleotide + Diphosphate | cytosol | - | mobA or (mobA and ECD_RS19595) | -
BWCOGDS2: Tungsten bispterin guanine dinucleotide synthase | Tungsten bispterin cofactor mono-guanine dinucleotide + GTP + H+ → Tungsten bispterin cofactor guanine dinucleotide + Diphosphate | cytosol | - | mobA or (mobA and ECD_RS19595) | -
MOCOS: Molybdenum cofactor synthase | 2 H+ + Molybdate + Adenylated molybdopterin → AMP + Copper + H2O + Molybdenum cofactor | cytosol | - | ECD_RS04275 | -
MOGDS: Molybdopterin guanine dinucleotide synthase | GTP + H+ + Molybdenum cofactor → Molybdopterin guanine dinucleotide + Diphosphate | cytosol | - | mobA or (mobA and ECD_RS19595) | -
MOCDS: Molybdopterin cytidine dinucleotide synthase | CTP + H+ + Molybdenum cofactor → Molybdopterin cytosine dinucleotide + Diphosphate | cytosol | - | ECD_RS14165 | -
WCOS: Tungsten pterin cofactor synthase | 2 H+ + Adenylated molybdopterin + Tungstate → AMP + Copper + H2O + Tungsten binding cofactor | cytosol | - | ECD_RS04275 | -
THZPSN: Thiazole phosphate synthesis | ATP + L-Cysteine + 1-deoxy-D-xylulose 5-phosphate + L-Tyrosine → 4-Hydroxy-benzyl alcohol + 4-Methyl-5-(2-phosphoethyl)-thiazole + L-Alanine + AMP + CO2 + H2O + H+ + Diphosphate | cytosol | - | ECD_RS12595 and ECD_RS20325 and (ECD_RS20310 and ECD_RS20315) and ECD_RS01945 and ECD_RS20320 | -
GLUTRS: Glutamyl-tRNA synthetase | ATP + L-Glutamate + TRNA (Glu) → AMP + L-Glutamyl-tRNA(Glu) + Diphosphate | cytosol | 6.1.1.17, 6.1.1.24 | ECD_RS11970 | -
GLUTRR: Glutamyl-tRNA reductase | L-Glutamyl-tRNA(Glu) + H+ + Nicotinamide adenine dinucleotide phosphate - reduced → L-Glutamate 1-semialdehyde + Nicotinamide adenine dinucleotide phosphate + TRNA (Glu) | cytosol | 1.2.1.70 | ECD_RS06325 | -
G1SAT: Glutamate-1-semialdehyde aminotransferase | L-Glutamate 1-semialdehyde ⇌ 5-Amino-4-oxopentanoate | cytosol | 5.4.3.8 | ECD_RS00800 | -
PPBNGS: Porphobilinogen synthase | 2 5-Amino-4-oxopentanoate → 2 H2O + H+ + Porphobilinogen | cytosol | 4.2.1.24 | ECD_RS01675 | -
HMBS: Hydroxymethylbilane synthase | H2O + 4 Porphobilinogen → Hydroxymethylbilane + 4 Ammonium | cytosol | 2.5.1.61, 4.3.1.8 | ECD_RS19255 | -
UPP3S: Uroporphyrinogen-III synthase | Hydroxymethylbilane → H2O + Uroporphyrinogen III | cytosol | 4.2.1.75 | ECD_RS19250 | -
UPP3MT: Uroporphyrinogen methyltransferase | 2 S-Adenosyl-L-methionine + Uroporphyrinogen III → 2 S-Adenosyl-L-homocysteine + Dihydrosirohydrochlorin + H+ | cytosol | 2.1.1.107 | ECD_RS19245 or ECD_RS16800 | -
SHCHD2: Sirohydrochlorin dehydrogenase (NAD) | Dihydrosirohydrochlorin + Nicotinamide adenine dinucleotide → H+ + Nicotinamide adenine dinucleotide - reduced + Sirohydrochlorin | cytosol | 1.3.1.76 | ECD_RS16800 | -
UPPDC1: Uroporphyrinogen decarboxylase (uroporphyrinogen III) | 4 H+ + Uroporphyrinogen III → 4 CO2 + Coproporphyrinogen III | cytosol | 4.1.1.37 | ECD_RS20350 | -
CPPPGO: Coproporphyrinogen oxidase (O2 required) | Coproporphyrinogen III + 2 H+ + O2 → 2 CO2 + 2 H2O + Protoporphyrinogen IX | cytosol | 1.3.3.3 | ECD_RS12140 | -